CDK4+CDKN2A
Organism: Homo sapiens
Identifier: complex of P11802_P42771

Regulation collected from pathway and interaction resources:
1. SERTAD1 (SERTA domain-containing protein 1) inhibits CDK4+CDKN2A [SPIKE; PMID 18319725]

Intercellular roles and location: intracellular